RAB5A regulation of FERRY-mediated mRNA localization (Human)
Organism: Homo sapiens
Type: Gene Ontology causal activity model
Gene products: CRYZL1, FERRY3, GATD1, PPP1R21, RAB5A, TBCK

Activities:
1. G protein activity, enabled by RAB5A [direct assay: PMID 37267906]
   input: PPP1R21 [PMID 37267906]
   occurs in: early endosome membrane [PMID 37267905]
   part of: endosomal transport (part of protein localization to early endosome) [PMID 37267905]
   directly positively regulates (+) step 2 (PPP1R21 protein-macromolecule adaptor activity)

2. protein-macromolecule adaptor activity, enabled by PPP1R21 [direct assay: PMID 37267906]
   has part: mRNA binding [PMID 37267906]
   input: mRNA [PMID 37267906]; TBCK [PMID 37267906]; FERRY3 [PMID 37267906]; GATD1 [PMID 37267906]; CRYZL1 [PMID 37267906]
   occurs in: early endosome membrane [PMID 37267906]
   part of: regulation of intracellular mRNA localization [PMID 37267905, PMID 37267906]